Organism: Mus musculus
Source: CORUM 5.0

Subunits:
1. Myo7a
2. Rpe65

Complex: Rpe65-Myo7a complex